4-hydroxy-3-methylbut-2-enyl diphosphate reductase (ispH, PA4557)

Organism: Pseudomonas aeruginosa PAO1
General function: Involved in isopentenyl diphosphate biosynthetic process, mevalonate-independent pathway
Specific function: Converts 1-hydroxy-2-methyl-2-(E)-butenyl 4-diphosphate into isopentenyl diphosphate (IPP) and dimethylallyl diphosphate (DMAPP). Is also involved in penicillin tolerance and control of the stringent response. Seems to directly or indirectly interact with relA to maintain it in an inactive form during normal growth

Metabolites
1-Hydroxy-2-methyl-2-(E)-butenyl 4-diphosphate; 1-Hydroxy-2-methyl-2-butenyl 4-diphosphate; Dimethylallylpyrophosphate; Hydrogen ion; Isopentenyl pyrophosphate; NAD; NADH; NADP; NADPH; Water

Gene Ontology
Process: carboxylic acid metabolic process; cellular metabolic process; isopentenyl diphosphate biosynthetic process, mevalonate-independent pathway; metabolic process; monocarboxylic acid metabolic process; organic acid metabolic process; oxidation reduction; oxoacid metabolic process; pyruvate metabolic process